# mmu-miR-32-5p

Organism: Mus musculus
Source: miRTarBase
Content: experimentally tested microRNA to target interactions; genes are those of the organism named

Repressed targets with strong evidence (1):
- Enpp6 (ectonucleotide pyrophosphatase/phosphodiesterase 6): Luciferase reporter assay, Western blot; PMID 20035504

Weak evidence from HITS-CLIP, PMID 19536157 (1):
Stk10

Weak evidence from HITS-CLIP, PMID 21258322 (4):
Il5ra, Uba1y, Zfp300, Zfp970

Weak evidence from HITS-CLIP, PMID 23142080 (7):
Zpbp Btg2 Tagap Gm5148 Cd69 Tagap1 Chm

Weak evidence from HITS-CLIP, PMID 25083871 (4):
Cpeb1, Ncam2, Rhbdl3, Timcc
